Pathway figure: TRAIL signaling pathway and mechanisms of TRAIL resistance
Paper: Molecular Targets of TRAIL-Sensitizing Agents in Colorectal Cancer. Carmine Stolfi, et al. Int J Mol Sci. 2012;13(7):7886-7901. PMC3430210, F1
Automatic matches of the figure's words to Homo sapiens gene names (unchecked): FADD, BID, BAX, XIAP

Caption: TRAIL signaling pathway and mechanisms of TRAIL resistance. Binding of TRAIL to DR4 or DR5 leads to activation of caspase-8 through FADD. Activated caspase-8 can directly activate effector caspase-3, -6, and -7 via the extrinsic pathway or cleave Bid and activate the intrinsic mitochondria-mediated pathway. Initiation of the latter pathway leads to activation of effector caspases through caspase-9. Activation of caspase-3, -6, and -7 leads to apoptosis. TRAIL resistance can occur at several levels. At the outer membrane, TRAIL sensitivity can be reduced by DcR1 and/or DcR2 over-expression as well as by defective expression/function of DR4 and/or DR5 (1). At the DISC, down-regulation, degradation or inactivation of the initiator caspase-8 and/or increased expression of c-FLIP can lead to TRAIL resistance (2). At the mitochondria, defects in pro-apoptotic molecules (e.g., Bid, Bax, Bak, PUMA, Bim) and/or up-regulation of proteins able to prevent cytochrome c and Smac/DIABLO release (e.g., Bcl-2, Bcl-xL and Mcl-1) also interfere with TRAIL signaling (3). Finally, members of the IAP family prevent the activation of both caspase-9 and caspase-3, -6 and -7 (4). →indicates activation, ⊥ indicates inhibition.
